Candidate Homo sapiens genes, from OCR of the figure and alias matching: RAB21, RAB24, RAB18, RAB23, RAB32, RAB14, RAB28

Caption: The LECA Rabs and their proposed functions. A schematic LECA cell is shown with the routes controlled by the six Rab supergroups defined by Klöpper et al. [] color-coded. The Rabs belonging to the respective groups are indicated below. Even though most of the Rabs have been retained in human cells, two have been lost (RabX1 and Rab29). Note that even if there is a good match between the phylogenetic grouping and the cellular pathways controlled by the respective Rabs, there are some possible misfits: Rab24 (group II) has been found to regulate autophagy; Rab23 (group III) has been described to regulate ciliary functions; Rab2 (group IV) was identified as a regulator of traffic in the early biosynthetic pathway; Rab6 (group V) has, in addition to regulating endosome-to-Golgi transport, also been implicated in intra-Golgi trafficking (see references in []). ER, endoplasmic reticulum.
Paper: The Rabs: A family at the root of metazoan evolution. Harald Stenmark. BMC Biol. 2012;10:68-68. PMC3414739, Figure 2
Pathway figure: LECA Rabs and their proposed functions
